Pathway: glycolysis
Organism: Leptospira borgpetersenii serovar Hardjo-bovis (strain JB197)

Class: Carbohydrate degradation

Sub-pathway: D-glyceraldehyde 3-phosphate and glycerone phosphate from D-glucose
Step 2 of 4: Glucose-6-phosphate isomerase, gene pgi (LBJ_0600), UniProt Q04UY8, EC 5.3.1.9
  alpha-D-glucose 6-phosphate = beta-D-fructose 6-phosphate [RHEA:11816]
  Location: Cytoplasm
  Function: Catalyzes the reversible isomerization of glucose-6-phosphate to fructose-6-phosphate.
  Evidence for the pathway: by sequence model

Sub-pathway: D-glyceraldehyde 3-phosphate from glycerone phosphate
Step 1 of 1: Triosephosphate isomerase, gene tpiA (LBJ_1218), UniProt Q04TF0, EC 5.3.1.1
  D-glyceraldehyde 3-phosphate = dihydroxyacetone phosphate [RHEA:18585]
  Location: Cytoplasm
  Evidence for the pathway: by sequence model

Sub-pathway: pyruvate from D-glyceraldehyde 3-phosphate
Step 2 of 5: Phosphoglycerate kinase, gene pgk (LBJ_1219), UniProt Q04TE9, EC 2.7.2.3
  (2R)-3-phosphoglycerate + ATP = (2R)-3-phospho-glyceroyl phosphate + ADP [RHEA:14801]
  Location: Cytoplasm
  Evidence for the pathway: by sequence model
Step 4 of 5: Enolase, gene eno (LBJ_1561), UniProt Q04SI9, EC 4.2.1.11
  (2R)-2-phosphoglycerate = phosphoenolpyruvate + H2O [RHEA:10164]
  Cofactors: Mg(2+)
  Location: Cytoplasm. Secreted. Cell surface
  Function: Catalyzes the reversible conversion of 2-phosphoglycerate (2-PG) into phosphoenolpyruvate (PEP). It is essential for the degradation of carbohydrates via glycolysis.
  Evidence for the pathway: by sequence model
